Wdr36 (MGI:MGI:1917819)
Organism: Mus musculus
Type: Gene Ontology causal activity model

Annotated activities:
- Wdr36 acts causally upstream of or within regulation of axon extension [mutant phenotype: PMID 20631153]
- Wdr36 acts causally upstream of or within retina homeostasis [mutant phenotype: PMID 20631153]